Organism: Homo sapiens
Type: enzyme
Location: Cell membrane; Multi-pass membrane protein
General function: Involved in G-protein coupled receptor protein signaling pathway
Specific function: Receptor for arginine vasopressin. The activity of this receptor is mediated by G proteins which activate adenylate cyclase
Domains: 7tm_1 (PF00001)

Pathways:
Vasopressin Regulation of Water Homeostasis (SMP00322)

Associated metabolites:
Vasopressin; Desmopressin (PMID 18761325, 16333859, 11752352); Conivaptan (PMID 11752352, 15659304, 16843091, 17919259, 17202666, 17592003, 19695403, 16522696, 19057376, 20054444, 17428103, 19663609); Terlipressin (PMID 17020465, 16333859, 16563128, 17287200)

Gene Ontology:
Component: cell part; membrane part; intrinsic to membrane; integral to membrane
Function: vasopressin receptor activity; peptide receptor activity, g-protein coupled; peptide receptor activity; molecular transducer activity; signal transducer activity; receptor activity
Process: signaling; signaling pathway; cell surface receptor linked signaling pathway; g-protein coupled receptor protein signaling pathway

References:
PMID 15489334, PMID 16959974, PMID 9581826, PMID 1415251, PMID 1534149, PMID 7913579, PMID 8735975, PMID 8882880, PMID 9224808, PMID 1356229, PMID 1303271, PMID 1303257, PMID 8267567, PMID 8479490, PMID 8514744, PMID 8037205, PMID 7999078, PMID 7987330, PMID 7833930, PMID 8045948, PMID 7984150, PMID 8078903, PMID 7560098, PMID 9402087, PMID 9452109, PMID 10694923, PMID 9711877, PMID 10770218, PMID 11026555, PMID 11232028, PMID 11916004, PMID 15872203, PMID 16845277

Protein: Vasopressin V2 receptor (gene AVPR2, UniProt P30518, HMDBP01725); also called AVPR V2, Antidiuretic hormone receptor, Renal-type arginine vasopressin receptor, V2R